RHEA:84407: (2E,6Z)-dodecadienoyl-CoA + H2O = (3S)-hydroxy-(6Z)-dodecenoyl-CoA

Participants:
- (2E,6Z)-dodecadienoyl-CoA [(2E,6Z)-dodecadienoyl-CoA(4−)]: CHEBI:233835; formula C33H50N7O17P3S, charge -4; SMILES CCCCC/C=C\CC/C=C/C(=O)SCCNC(=O)CCNC(=O)[C@H](O)C(C)(C)COP(=O)([O-])OP(=O)([O-])OC[C@H]1O[C@@H](n2cnc3c(N)ncnc32)[C@H](O)[C@@H]1OP(=O)([O-])[O-]
- H2O [water]: CHEBI:15377; formula H2O, charge 0; SMILES O
- (3S)-hydroxy-(6Z)-dodecenoyl-CoA [(3S,6Z)-3-hydroxydodecenoyl-CoA(4−)]: CHEBI:233836; formula C33H52N7O18P3S, charge -4; SMILES CCCCC/C=C\CC[C@H](O)CC(=O)SCCNC(=O)CCNC(=O)[C@H](O)C(C)(C)COP(=O)([O-])OP(=O)([O-])OC[C@H]1O[C@@H](n2cnc3c(N)ncnc32)[C@H](O)[C@@H]1OP(=O)([O-])[O-]
Reaction SMILES (left to right): CCCCC/C=C\CC/C=C/C(=O)SCCNC(=O)CCNC(=O)[C@H](O)C(C)(C)COP(=O)([O-])OP(=O)([O-])OC[C@H]1O[C@@H](N2C=NC3=C2N=CN=C3N)[C@H](O)[C@@H]1OP(=O)([O-])[O-].[H]O[H]>>CCCCC/C=C\CC[C@H](O)CC(=O)SCCNC(=O)CCNC(=O)[C@H](O)C(C)(C)COP(=O)([O-])OP(=O)([O-])OC[C@H]1O[C@@H](N2C=NC3=C2N=CN=C3N)[C@H](O)[C@@H]1OP(=O)([O-])[O-]
Status: preliminary, chemically balanced.
Gene Ontology function: GO:0018812 3-hydroxyacyl-CoA dehydratase activity
Comment: Inferred from experimental evidence in parent RHEA:71647.
Specific form of: a medium-chain (3S)-3-hydroxyacyl-CoA = a medium-chain (2E)-enoyl-CoA + H2O (RHEA:71647)

Enzymes curated in Swiss-Prot (4 proteins, 4 organisms):
- Homo sapiens (Human): HADHA, Trifunctional enzyme subunit alpha, mitochondrial (P40939; physiological direction left-to-right; curator inference; PMID:1550553, PMID:38372965, PMID:8135828, PMID:8163672)
- Mus musculus (Mouse): Hadha, Trifunctional enzyme subunit alpha, mitochondrial (Q8BMS1; physiological direction left-to-right; by similarity)
- Rattus norvegicus (Rat): Hadha, Trifunctional enzyme subunit alpha, mitochondrial (Q64428; physiological direction left-to-right; by similarity)
- Sus scrofa (Pig): HADHA, Trifunctional enzyme subunit alpha, mitochondrial (Q29554; physiological direction left-to-right; by similarity)

Literature: PMID:26474213
